Candidate Homo sapiens genes, from OCR of the figure and alias matching: PAX2, EGFR, XIAP, EGF, NOTCH1

Caption: The potential mechanisms underlying the effects of HTRA1 on EOC, BC and PC. In EOC, HtrA1 mediates apoptosis by inhibiting the levels of nuclear EGFR and XIAP, X-conjugated inhibitor of apoptosis proteins. In BC, PN-1 expression is regulated through the EGF/EGFR/PKCδ/MEK/ERK/EGR1 signaling pathway to inhibit the effect of the HTRA1 protein on tumors. In PC, HTRA1 directly inhibits the Notch-1 signaling pathway to regulate the tumor microenvironment
Paper: High temperature requirement A1 in cancer: biomarker and therapeutic target. Mingming Chen, et al. Cancer Cell Int. 2021;21:513. PMC8466973, F1
Pathway figure: High temperature requirement A1 in cancer: biomarker and therapeutic target
